MNXR135698: 2-Acyl-sn-glycero-3-phosphoglycerol (n-C14:0) transporter via facilitated diffusion (periplasm)

Reaction: 2-Acyl-sn-glycero-3-phosphoglycerol tetradecanoyl [side 1] = 2-Acyl-sn-glycero-3-phosphoglycerol tetradecanoyl [side 2]
Mass and charge balanced. Transport between compartments.
Compounds:
- 2-Acyl-sn-glycero-3-phosphoglycerol tetradecanoyl (MNXM146503; seedM:cpd15344)

The same reaction in each source database:
- ModelSEED rxn07954 (2-Acyl-sn-glycero-3-phosphoglycerol (n-C14:0) transporter via facilitated diffusion (periplasm); 2-Acyl-sn-glycero-3-phosphoglycerol (n-C14:0) transporter via facilitated diffusion; 2AGPG140tipp): 2-Acyl-sn-glycero-3-phosphoglycerol tetradecanoyl [outside] = 2-Acyl-sn-glycero-3-phosphoglycerol tetradecanoyl [inside]
